BioModels MODEL0912160001: Guyton1972_Electrolytes

Publication: PMID 4334846

This a model from the article:
Circulation: overall regulation.
Guyton AC, Coleman TG, Granger HJ. Annu Rev Physiol 1972;34:13-46 4334846 ,
Abstract:
This article is an experiment, one undertaken primarily because of the long-term belief of Dr. Victor Hall, Editor of the Annual Review of Physiology fo r many years, that physiology is, or at least should be, an analytical subject, and that a method not utilized to its fullest advantage for organizing review material is the systems analysis. Furthermore, one of the most likely areas in physiology for which a systems analysis could be of value would be in a discussion of circulatory regulation. Therefore, this article was undertaken directly at the request of the editors of the A ogy to attempt the welding togeth er of a systemsn annuaally Rsiesv ioewf coifr cPuhlaytsoiorlyregulation with a review of the current literature in this field. The systems analysis of circulatory regulation developed for this article is based on earlier, much less extensive analyses (Guyton and Coleman 1, 2); it i s illustrated in Figure 1. This analysis is comprised of 354 blocks, each of which represents one or more mathematical equations describing some physiological facet of circulatory function. In general, each of the functional blocks has been the subject of research investigation by one or many investigator s, but the analysis is based on cumulative knowledge of the circulation rather than simply on current literature. Therefore, the analysis presented here is not a review of the current literature but is a framework to show how the different regulations operate together in the overall system. Later in this review we will attempt to show some of the voids still present in our knowledge of circulatory regulation (which is perhaps the most important value of performing systems analyses), and we will discuss the current research that is attempting to fill these voids. A criticism that has often been made against systems analyses, and very justly so, is that they are usually designed to explain specific phenomena. Therefore, they too often are based on such bizarre concepts of function that they not only fail to give correct predictions (other than the specific ones for which they are designed) but, indeed, often give exactly reverse predictions. Therefore, the analysis of Figure 1 was based almost entirely on act ual experimental data, and it has been tested in computer simulations to see whether or not it can predict the animal or human results of many different types of circulatory stresses induced either experimentally or as the result of clinical abnormalities. Figures 2 through 5 present simulations of some of these experiments or clinical conditions. They will be described later in the article.
This model was taken from the CellML repository and automatically converted to SBML.
The original model was: Guyton AC, Coleman TG, Granger HJ. (2008) - version02


Rules and equations
- d(NAE)/dt = NED
- d(KTOT)/dt = KTOTD
- d(VIC)/dt = VID
- d(VTW)/dt = TVD - VUD
- NED = NID * STH - NOD + TRPL * 142
- CNA = NAE / VEC
- AMK1 = (AMK - 1) * ALCLK + 1
- KTOTD = KID - KOD
- KE = (KTOT - 3000) / (AMK1 * 9.3333)
- CKE = KE / VEC
- KI = KTOT - KE
- CKI = KI / VIC
- CCD = CKI - CNA
- VID = CCD * VIDML
- VEC = VTW - VIC

Parameters
AMK = 1.037; TVD = 0.000980838; NOD = 0.0959449; STH = 0.977181; KOD = 0.0804374; VUD = 0.000989; NAE = 2109.91; KTOT = 3622.54; VIC = 25.0404; VTW = 39.8952; TRPL = 0; NID = 0.1
ALCLK = 0.3; KID = 0.08; VIDML = 0.01